# TPM3 mutation
KEGG variant 7170v1, Homo sapiens
Type: Loss of function
Gene: TPM3  tropomyosin alpha-3 chain isoform Tpm3.12st

Variations:
mutations; OmimVar: 191030

Networks:
Cytoskeleton in muscle cells (nt06539)

Diseases:
Congenital myopathy (H01810)

References:
Lambert MR and Gussoni E. Tropomyosin 3 (TPM3) function in skeletal muscle and in myopathy. Skelet Muscle 13:18 (2023) doi:10.1186/s13395-023-00327-x
